Pathway figure: Regulation of TPL-2 through IKK-induced p105 proteolysis
Paper: Regulation and function of TPL-2, an IκB kinase-regulated MAP kinase kinase kinase. Thorsten Gantke, et al. Cell Res. 2011 Jan;21(1):131-145. PMC3193413, Figure 4
Automatic matches of the figure's words to Homo sapiens gene names (unchecked): IKBKG, TNIP2, MAPK3, RELA, TNF, MAP2K2, MAP3K8, MAP2K1, MAPK1, IRF6, CHUK, IKBKB

Caption: Regulation of TPL-2 through IKK-induced p105 proteolysis. TPL-2 is confined to a cytoplasmic complex with the NF-κB1 precursor protein p105, and the ubiquitin-binding protein ABIN-2. NF-κB1 p105 has multiple functions. First, it serves as a precursor molecule for the NF-κB1 p50 subunit, which is generated by limited proteolysis (processing) of p105 by the proteasome, which removes p105's C-terminal half . Second, p105 functions as a classical IκB (see ), retaining associated NF-κB subunits in the cytoplasm. Cellular stimulation with various agonists, such as TLR ligands, IL-1β, TNF and CD40L, induces the formation of receptor proximal complexes that trigger activation of the MAP3 kinase TAK1 . Activation loop phosphorylation of IKK2 by TAK1, in turn, activates IKK2 to phosphorylate the target residues S927 and S932 in p105, creating a binding site for the SCFβTrCP ubiquitin E3 ligase complex. K48-linked ubiquitination of p105 by SCFβTrCP triggers its complete degradation by the 26S proteasome. IKK-induced proteolysis of p105 releases associated NF-κB dimers, which then translocate to the nucleus and modulate expression of target genes, similar to activation of NF-κB dimers in the classical pathway (see ). Stimulus-induced p105 proteolysis also couples activation of NF-κB pathways to MAP kinase signaling by releasing TPL-2 from p105 inhibition. After liberation from p105, TPL-2 directly phosphorylates MEK and thereby activates downstream ERK MAP kinase signaling. Based on immunoblotting of total cell lysates, it has been suggested that LPS stimulation results in the selective dissociation of M1-TPL-2 from p105 . However, immunoblotting of p105-depleted lysates indicates that both M1 and M30 TPL-2 are actually released from p105 after LPS stimulation , although the relative contribution of M1 and M30 TPL-2 to MEK phosphorylation in LPS-stimulated macrophages is not known. Activation of TPL-2 MEK kinase activity additionally requires trans-/autophosphorylation of S400 by an unknown kinase and autophosphorylation at T290 in the TPL-2 activation loop. Proteasomal degradation of p105 also releases ABIN-2 from association with p105 and TPL-2. The function and downstream targets of ABIN-2 are not known.
